Curated chemical-gene interactions, Comparative Toxicogenomics Database (part 9 of 15)
Organism: Homo sapiens

- [[the compound co-treated with Ethanol] results in increased abundance of [Particulate Matter co-treated with Polycyclic Aromatic Hydrocarbons]] which results in increased expression of MRPL41 mRNA (PMID 29432896)
- [[the compound co-treated with Ethanol] results in increased abundance of [Particulate Matter co-treated with Polycyclic Aromatic Hydrocarbons]] which results in increased expression of MRPL55 mRNA (PMID 29432896)
- [the compound results in increased abundance of [Particulate Matter co-treated with Polycyclic Aromatic Hydrocarbons]] which results in decreased expression of MRPL57 mRNA (PMID 29432896)
- [[the compound co-treated with 1-Butanol] results in increased abundance of [Particulate Matter co-treated with Polycyclic Aromatic Hydrocarbons]] which results in decreased expression of MRPS17 mRNA (PMID 29432896)
- [[the compound co-treated with isobutyl alcohol] results in increased abundance of [Particulate Matter co-treated with Polycyclic Aromatic Hydrocarbons]] which results in decreased expression of MRPS18C mRNA (PMID 29432896)
- [[the compound co-treated with isobutyl alcohol] results in increased abundance of [Particulate Matter co-treated with Polycyclic Aromatic Hydrocarbons]] which results in decreased expression of MRPS21 mRNA (PMID 29432896)
- [[the compound co-treated with 1-Butanol] results in increased abundance of [Particulate Matter co-treated with Polycyclic Aromatic Hydrocarbons]] which results in decreased expression of MRPS31 mRNA (PMID 29432896)
- [[the compound co-treated with 1-Butanol] results in increased abundance of [Particulate Matter co-treated with Polycyclic Aromatic Hydrocarbons]] which results in decreased expression of MSH3 mRNA (PMID 29432896)
- [[the compound co-treated with isobutyl alcohol] results in increased abundance of [Particulate Matter co-treated with Polycyclic Aromatic Hydrocarbons]] which results in decreased expression of MSH3 mRNA (PMID 29432896)
- [[the compound co-treated with 1-Butanol] results in increased abundance of [Particulate Matter co-treated with Polycyclic Aromatic Hydrocarbons]] which results in increased expression of MSN mRNA (PMID 29432896)
- [the compound results in increased abundance of [Particulate Matter co-treated with Polycyclic Aromatic Hydrocarbons]] which results in increased expression of MSN mRNA (PMID 29432896)
- [[the compound co-treated with 1-Butanol] results in increased abundance of [Particulate Matter co-treated with Polycyclic Aromatic Hydrocarbons]] which results in increased expression of MT1F mRNA (PMID 29432896)
- [[the compound co-treated with 1-Butanol] results in increased abundance of [Particulate Matter co-treated with Polycyclic Aromatic Hydrocarbons]] which results in increased expression of MT1H mRNA (PMID 29432896)
- [[the compound co-treated with 1-Butanol] results in increased abundance of [Particulate Matter co-treated with Polycyclic Aromatic Hydrocarbons]] which results in increased expression of MT1IP mRNA (PMID 29432896)
- [[the compound co-treated with 1-Butanol] results in increased abundance of [Particulate Matter co-treated with Polycyclic Aromatic Hydrocarbons]] which results in increased expression of MT1M mRNA (PMID 29432896)
- [the compound results in increased abundance of [Particulate Matter co-treated with Polycyclic Aromatic Hydrocarbons]] which results in increased expression of MT1M mRNA (PMID 29432896)
- [[the compound co-treated with isobutyl alcohol] results in increased abundance of [Particulate Matter co-treated with Polycyclic Aromatic Hydrocarbons]] which results in decreased expression of MT1X mRNA (PMID 29432896)
- [the compound results in increased abundance of [Particulate Matter co-treated with Polycyclic Aromatic Hydrocarbons]] which results in decreased expression of MT1X mRNA (PMID 29432896)
- [[the compound co-treated with isobutyl alcohol] results in increased abundance of [Particulate Matter co-treated with Polycyclic Aromatic Hydrocarbons]] which results in decreased expression of MT2A mRNA (PMID 29432896)
- [the compound results in increased abundance of [Particulate Matter co-treated with Polycyclic Aromatic Hydrocarbons]] which results in increased expression of MTDH mRNA (PMID 29432896)
- [[the compound co-treated with isobutyl alcohol] results in increased abundance of [Particulate Matter co-treated with Polycyclic Aromatic Hydrocarbons]] which results in decreased expression of MTFR2 mRNA (PMID 29432896)
- [[the compound co-treated with 1-Butanol] results in increased abundance of [Particulate Matter co-treated with Polycyclic Aromatic Hydrocarbons]] which results in increased expression of MTHFD1L mRNA (PMID 29432896)
- [[the compound co-treated with 1-Butanol] results in increased abundance of [Particulate Matter co-treated with Polycyclic Aromatic Hydrocarbons]] which results in increased expression of MTHFD2 mRNA (PMID 29432896)
- [the compound results in increased abundance of [Particulate Matter co-treated with Polycyclic Aromatic Hydrocarbons]] which results in increased expression of MTHFD2 mRNA (PMID 29432896)
- [[the compound co-treated with isobutyl alcohol] results in increased abundance of [Particulate Matter co-treated with Polycyclic Aromatic Hydrocarbons]] which results in decreased expression of MTIF3 mRNA (PMID 29432896)
- [[the compound co-treated with 1-Butanol] results in increased abundance of [Particulate Matter co-treated with Polycyclic Aromatic Hydrocarbons]] which results in increased expression of MTND5P10 mRNA (PMID 29432896)
- [[the compound co-treated with isobutyl alcohol] results in increased abundance of [Particulate Matter co-treated with Polycyclic Aromatic Hydrocarbons]] which results in decreased expression of MTURN mRNA (PMID 29432896)
- [the compound results in increased abundance of [Particulate Matter co-treated with Polycyclic Aromatic Hydrocarbons]] which results in increased expression of MTX2 mRNA (PMID 29432896)
- [the compound results in increased abundance of [Particulate Matter co-treated with Polycyclic Aromatic Hydrocarbons]] which results in increased expression of MUC1 mRNA (PMID 29432896)
- [[the compound co-treated with 1-Butanol] results in increased abundance of [Particulate Matter co-treated with Polycyclic Aromatic Hydrocarbons]] which results in decreased expression of MUTYH mRNA (PMID 29432896)
- [[the compound co-treated with isobutyl alcohol] results in increased abundance of [Particulate Matter co-treated with Polycyclic Aromatic Hydrocarbons]] which results in decreased expression of MVD mRNA (PMID 29432896)
- [[the compound co-treated with 1-Butanol] results in increased abundance of [Particulate Matter co-treated with Polycyclic Aromatic Hydrocarbons]] which results in increased expression of MVP mRNA (PMID 29432896)
- [[the compound co-treated with 1-Butanol] results in increased abundance of [Particulate Matter co-treated with Polycyclic Aromatic Hydrocarbons]] which results in decreased expression of MXD4 mRNA (PMID 29432896)
- [[the compound co-treated with Ethanol] results in increased abundance of [Particulate Matter co-treated with Polycyclic Aromatic Hydrocarbons]] which results in decreased expression of MXRA7 mRNA (PMID 29432896)
- [the compound results in increased abundance of [Particulate Matter co-treated with Polycyclic Aromatic Hydrocarbons]] which results in decreased expression of MXRA7 mRNA (PMID 29432896)
- [[the compound co-treated with isobutyl alcohol] results in increased abundance of [Particulate Matter co-treated with Polycyclic Aromatic Hydrocarbons]] which results in increased expression of MYADM mRNA (PMID 29432896)
- [the compound results in increased abundance of [Particulate Matter co-treated with Polycyclic Aromatic Hydrocarbons]] which results in decreased expression of MYADM mRNA (PMID 29432896)
- [[the compound co-treated with Ethanol] results in increased abundance of [Particulate Matter co-treated with Polycyclic Aromatic Hydrocarbons]] which results in increased expression of MYDGF mRNA (PMID 29432896)
- [[the compound co-treated with 1-Butanol] results in increased abundance of [Particulate Matter co-treated with Polycyclic Aromatic Hydrocarbons]] which results in increased expression of MYH9 mRNA (PMID 29432896)
- [[the compound co-treated with isobutyl alcohol] results in increased abundance of [Particulate Matter co-treated with Polycyclic Aromatic Hydrocarbons]] which results in increased expression of MYH9 mRNA (PMID 29432896)
- [the compound results in increased abundance of [Particulate Matter co-treated with Polycyclic Aromatic Hydrocarbons]] which results in increased expression of MYH9 mRNA (PMID 29432896)
- [[the compound co-treated with isobutyl alcohol] results in increased abundance of [Particulate Matter co-treated with Polycyclic Aromatic Hydrocarbons]] which results in decreased expression of MYL6 mRNA (PMID 29432896)
- [[the compound co-treated with isobutyl alcohol] results in increased abundance of [Particulate Matter co-treated with Polycyclic Aromatic Hydrocarbons]] which results in decreased expression of MYL6B mRNA (PMID 29432896)
- [[the compound co-treated with 1-Butanol] results in increased abundance of [Particulate Matter co-treated with Polycyclic Aromatic Hydrocarbons]] which results in increased expression of MYL9 mRNA (PMID 29432896)
- [[the compound co-treated with isobutyl alcohol] results in increased abundance of [Particulate Matter co-treated with Polycyclic Aromatic Hydrocarbons]] which results in increased expression of MYL9 mRNA (PMID 29432896)
- [[the compound co-treated with isobutyl alcohol] results in increased abundance of [Particulate Matter co-treated with Polycyclic Aromatic Hydrocarbons]] which results in increased expression of MYO1B mRNA (PMID 29432896)
- [[the compound co-treated with 1-Butanol] results in increased abundance of [Particulate Matter co-treated with Polycyclic Aromatic Hydrocarbons]] which results in increased expression of MYOF mRNA (PMID 29432896)
- [the compound results in increased abundance of [Particulate Matter co-treated with Polycyclic Aromatic Hydrocarbons]] which results in increased expression of MYOF mRNA (PMID 29432896)
- [[the compound co-treated with 1-Butanol] results in increased abundance of [Particulate Matter co-treated with Polycyclic Aromatic Hydrocarbons]] which affects the expression of MZF1 mRNA (PMID 29432896)
- [[the compound co-treated with Ethanol] results in increased abundance of [Particulate Matter co-treated with Polycyclic Aromatic Hydrocarbons]] which results in increased expression of MZF1 mRNA (PMID 29432896)
- [[the compound co-treated with isobutyl alcohol] results in increased abundance of [Particulate Matter co-treated with Polycyclic Aromatic Hydrocarbons]] which results in decreased expression of MZF1 mRNA (PMID 29432896)
- [the compound results in increased abundance of [Particulate Matter co-treated with Polycyclic Aromatic Hydrocarbons]] which results in decreased expression of MZF1 mRNA (PMID 29432896)
- [[the compound co-treated with Ethanol] results in increased abundance of [Particulate Matter co-treated with Polycyclic Aromatic Hydrocarbons]] which results in decreased expression of MZT1 mRNA (PMID 29432896)
- [[the compound co-treated with isobutyl alcohol] results in increased abundance of [Particulate Matter co-treated with Polycyclic Aromatic Hydrocarbons]] which results in increased expression of MZT2A mRNA (PMID 29432896)
- [[the compound co-treated with 1-Butanol] results in increased abundance of [Particulate Matter co-treated with Polycyclic Aromatic Hydrocarbons]] which results in increased expression of NALT1 mRNA (PMID 29432896)
- [[the compound co-treated with isobutyl alcohol] results in increased abundance of [Particulate Matter co-treated with Polycyclic Aromatic Hydrocarbons]] which results in decreased expression of NASP mRNA (PMID 29432896)
- [[the compound co-treated with Ethanol] results in increased abundance of [Particulate Matter co-treated with Polycyclic Aromatic Hydrocarbons]] which results in increased expression of NAT9 mRNA (PMID 29432896)
- [[the compound co-treated with Ethanol] results in increased abundance of [Particulate Matter co-treated with Polycyclic Aromatic Hydrocarbons]] which results in decreased expression of NAV2 mRNA (PMID 29432896)
- [[the compound co-treated with isobutyl alcohol] results in increased abundance of [Particulate Matter co-treated with Polycyclic Aromatic Hydrocarbons]] which results in decreased expression of NAV2 mRNA (PMID 29432896)
- [the compound results in increased abundance of [Particulate Matter co-treated with Polycyclic Aromatic Hydrocarbons]] which results in decreased expression of NAV2 mRNA (PMID 29432896)
- [[the compound co-treated with isobutyl alcohol] results in increased abundance of [Particulate Matter co-treated with Polycyclic Aromatic Hydrocarbons]] which results in decreased expression of NCAPD2 mRNA (PMID 29432896)
- [the compound results in increased abundance of [Particulate Matter co-treated with Polycyclic Aromatic Hydrocarbons]] which results in decreased expression of NCAPD2 mRNA (PMID 29432896)
- [[the compound co-treated with Ethanol] results in increased abundance of [Particulate Matter co-treated with Polycyclic Aromatic Hydrocarbons]] which results in decreased expression of NCK1 mRNA (PMID 29432896)
- [[the compound co-treated with 1-Butanol] results in increased abundance of [Particulate Matter co-treated with Polycyclic Aromatic Hydrocarbons]] which results in decreased expression of NCKIPSD mRNA (PMID 29432896)
- [the compound results in increased abundance of [Particulate Matter co-treated with Polycyclic Aromatic Hydrocarbons]] which results in decreased expression of NCKIPSD mRNA (PMID 29432896)
- [the compound results in increased abundance of [Particulate Matter co-treated with Polycyclic Aromatic Hydrocarbons]] which results in increased expression of NCOA7 mRNA (PMID 29432896)
- [[the compound co-treated with 1-Butanol] results in increased abundance of [Particulate Matter co-treated with Polycyclic Aromatic Hydrocarbons]] which results in increased expression of NCSTN mRNA (PMID 29432896)
- [[the compound co-treated with 1-Butanol] results in increased abundance of [Particulate Matter co-treated with Polycyclic Aromatic Hydrocarbons]] which results in increased expression of NDRG1 mRNA (PMID 29432896)
- [[the compound co-treated with Ethanol] results in increased abundance of [Particulate Matter co-treated with Polycyclic Aromatic Hydrocarbons]] which results in increased expression of NDRG1 mRNA (PMID 29432896)
- [[the compound co-treated with isobutyl alcohol] results in increased abundance of [Particulate Matter co-treated with Polycyclic Aromatic Hydrocarbons]] which results in increased expression of NDRG1 mRNA (PMID 29432896)
- [the compound results in increased abundance of [Particulate Matter co-treated with Polycyclic Aromatic Hydrocarbons]] which results in increased expression of NDRG1 mRNA (PMID 29432896)
- [[the compound co-treated with 1-Butanol] results in increased abundance of [Particulate Matter co-treated with Polycyclic Aromatic Hydrocarbons]] which results in increased expression of NDUFA11 mRNA (PMID 29432896)
- [[the compound co-treated with isobutyl alcohol] results in increased abundance of [Particulate Matter co-treated with Polycyclic Aromatic Hydrocarbons]] which results in decreased expression of NDUFA12 mRNA (PMID 29432896)
- [[the compound co-treated with 1-Butanol] results in increased abundance of [Particulate Matter co-treated with Polycyclic Aromatic Hydrocarbons]] which results in increased expression of NDUFA3 mRNA (PMID 29432896)
- [the compound results in increased abundance of [Particulate Matter co-treated with Polycyclic Aromatic Hydrocarbons]] which results in increased expression of NDUFAB1 mRNA (PMID 29432896)
- [[the compound co-treated with Ethanol] results in increased abundance of [Particulate Matter co-treated with Polycyclic Aromatic Hydrocarbons]] which results in decreased expression of NDUFAF2 mRNA (PMID 29432896)
- [[the compound co-treated with Ethanol] results in increased abundance of [Particulate Matter co-treated with Polycyclic Aromatic Hydrocarbons]] which results in increased expression of NDUFB11 mRNA (PMID 29432896)
- [[the compound co-treated with isobutyl alcohol] results in increased abundance of [Particulate Matter co-treated with Polycyclic Aromatic Hydrocarbons]] which results in decreased expression of NDUFB3 mRNA (PMID 29432896)
- [[the compound co-treated with isobutyl alcohol] results in increased abundance of [Particulate Matter co-treated with Polycyclic Aromatic Hydrocarbons]] which results in decreased expression of NDUFB4P12 mRNA (PMID 29432896)
- [[the compound co-treated with 1-Butanol] results in increased abundance of [Particulate Matter co-treated with Polycyclic Aromatic Hydrocarbons]] which results in decreased expression of NDUFB5 mRNA (PMID 29432896)
- [[the compound co-treated with Ethanol] results in increased abundance of [Particulate Matter co-treated with Polycyclic Aromatic Hydrocarbons]] which results in decreased expression of NDUFB5 mRNA (PMID 29432896)
- [[the compound co-treated with isobutyl alcohol] results in increased abundance of [Particulate Matter co-treated with Polycyclic Aromatic Hydrocarbons]] which results in decreased expression of NDUFB5 mRNA (PMID 29432896)
- [[the compound co-treated with isobutyl alcohol] results in increased abundance of [Particulate Matter co-treated with Polycyclic Aromatic Hydrocarbons]] which results in decreased expression of NDUFB6 mRNA (PMID 29432896)
- [[the compound co-treated with Ethanol] results in increased abundance of [Particulate Matter co-treated with Polycyclic Aromatic Hydrocarbons]] which results in decreased expression of NDUFS4 mRNA (PMID 29432896)
- [[the compound co-treated with 1-Butanol] results in increased abundance of [Particulate Matter co-treated with Polycyclic Aromatic Hydrocarbons]] which results in increased expression of NECTIN2 mRNA (PMID 29432896)
- [[the compound co-treated with 1-Butanol] results in increased abundance of [Particulate Matter co-treated with Polycyclic Aromatic Hydrocarbons]] which results in increased expression of NEDD4L mRNA (PMID 29432896)
- [[the compound co-treated with Ethanol] results in increased abundance of [Particulate Matter co-treated with Polycyclic Aromatic Hydrocarbons]] which results in increased expression of NEDD4L mRNA (PMID 29432896)
- [[the compound co-treated with isobutyl alcohol] results in increased abundance of [Particulate Matter co-treated with Polycyclic Aromatic Hydrocarbons]] which results in decreased expression of NELFE mRNA (PMID 29432896)
- [the compound results in increased abundance of [Particulate Matter co-treated with Polycyclic Aromatic Hydrocarbons]] which results in increased expression of NET1 mRNA (PMID 29432896)
- [[the compound co-treated with isobutyl alcohol] results in increased abundance of [Particulate Matter co-treated with Polycyclic Aromatic Hydrocarbons]] which results in decreased expression of NEU1 mRNA (PMID 29432896)
- [the compound results in increased abundance of [Particulate Matter co-treated with Polycyclic Aromatic Hydrocarbons]] which results in decreased expression of NEU1 mRNA (PMID 29432896)
- [the compound results in increased abundance of [Particulate Matter co-treated with Polycyclic Aromatic Hydrocarbons]] which results in increased expression of NFIX mRNA (PMID 29432896)
- [[the compound co-treated with 1-Butanol] results in increased abundance of [Particulate Matter co-treated with Polycyclic Aromatic Hydrocarbons]] which results in increased expression of NKIRAS2 mRNA (PMID 29432896)
- [[the compound co-treated with Ethanol] results in increased abundance of [Particulate Matter co-treated with Polycyclic Aromatic Hydrocarbons]] which results in increased expression of NKIRAS2 mRNA (PMID 29432896)
- [[the compound co-treated with isobutyl alcohol] results in increased abundance of [Particulate Matter co-treated with Polycyclic Aromatic Hydrocarbons]] which results in increased expression of NKIRAS2 mRNA (PMID 29432896)
- [the compound results in increased abundance of [Particulate Matter co-treated with Polycyclic Aromatic Hydrocarbons]] which results in increased expression of NKIRAS2 mRNA (PMID 29432896)
- [[the compound co-treated with 1-Butanol] results in increased abundance of [Particulate Matter co-treated with Polycyclic Aromatic Hydrocarbons]] which results in decreased expression of NME1 mRNA (PMID 29432896)
- [[the compound co-treated with isobutyl alcohol] results in increased abundance of [Particulate Matter co-treated with Polycyclic Aromatic Hydrocarbons]] which results in decreased expression of NOL6 mRNA (PMID 29432896)
- [[the compound co-treated with 1-Butanol] results in increased abundance of [Particulate Matter co-treated with Polycyclic Aromatic Hydrocarbons]] which results in increased expression of NPEPL1 mRNA (PMID 29432896)
- [[the compound co-treated with 1-Butanol] results in increased abundance of [Particulate Matter co-treated with Polycyclic Aromatic Hydrocarbons]] which results in increased expression of NPIPA1 mRNA (PMID 29432896)
- [[the compound co-treated with Ethanol] results in increased abundance of [Particulate Matter co-treated with Polycyclic Aromatic Hydrocarbons]] which results in increased expression of NPIPA1 mRNA (PMID 29432896)
- [the compound results in increased abundance of [Particulate Matter co-treated with Polycyclic Aromatic Hydrocarbons]] which results in increased expression of NPIPA1 mRNA (PMID 29432896)
- [[the compound co-treated with 1-Butanol] results in increased abundance of [Particulate Matter co-treated with Polycyclic Aromatic Hydrocarbons]] which results in increased expression of NPIPB11 mRNA (PMID 29432896)
- [[the compound co-treated with Ethanol] results in increased abundance of [Particulate Matter co-treated with Polycyclic Aromatic Hydrocarbons]] which results in increased expression of NPIPB11 mRNA (PMID 29432896)
- [the compound results in increased abundance of [Particulate Matter co-treated with Polycyclic Aromatic Hydrocarbons]] which results in increased expression of NPIPB11 mRNA (PMID 29432896)
- [the compound results in increased abundance of [Particulate Matter co-treated with Polycyclic Aromatic Hydrocarbons]] which results in increased expression of NPIPB12 mRNA (PMID 29432896)
- [the compound results in increased abundance of [Particulate Matter co-treated with Polycyclic Aromatic Hydrocarbons]] which results in increased expression of NPIPB13 mRNA (PMID 29432896)
- [[the compound co-treated with 1-Butanol] results in increased abundance of [Particulate Matter co-treated with Polycyclic Aromatic Hydrocarbons]] which results in increased expression of NPIPB2 mRNA (PMID 29432896)
- [[the compound co-treated with Ethanol] results in increased abundance of [Particulate Matter co-treated with Polycyclic Aromatic Hydrocarbons]] which results in increased expression of NPIPB2 mRNA (PMID 29432896)
- [the compound results in increased abundance of [Particulate Matter co-treated with Polycyclic Aromatic Hydrocarbons]] which results in increased expression of NPIPB2 mRNA (PMID 29432896)
- [the compound results in increased abundance of [Particulate Matter co-treated with Polycyclic Aromatic Hydrocarbons]] which results in increased expression of NPIPB3 mRNA (PMID 29432896)
- [[the compound co-treated with Ethanol] results in increased abundance of [Particulate Matter co-treated with Polycyclic Aromatic Hydrocarbons]] which results in increased expression of NPIPB8 mRNA (PMID 29432896)
- [the compound results in increased abundance of [Particulate Matter co-treated with Polycyclic Aromatic Hydrocarbons]] which results in increased expression of NPIPB8 mRNA (PMID 29432896)
- [[the compound co-treated with 1-Butanol] results in increased abundance of [Particulate Matter co-treated with Polycyclic Aromatic Hydrocarbons]] which results in increased expression of NPLOC4 mRNA (PMID 29432896)
- [[the compound co-treated with Ethanol] results in increased abundance of [Particulate Matter co-treated with Polycyclic Aromatic Hydrocarbons]] which results in increased expression of NPLOC4 mRNA (PMID 29432896)
- [[the compound co-treated with 1-Butanol] results in increased abundance of [Particulate Matter co-treated with Polycyclic Aromatic Hydrocarbons]] which results in decreased expression of NPM1P35 mRNA (PMID 29432896)
- [[the compound co-treated with Ethanol] results in increased abundance of [Particulate Matter co-treated with Polycyclic Aromatic Hydrocarbons]] which results in decreased expression of NPM1P35 mRNA (PMID 29432896)
- [[the compound co-treated with isobutyl alcohol] results in increased abundance of [Particulate Matter co-treated with Polycyclic Aromatic Hydrocarbons]] which results in decreased expression of NPM3 mRNA (PMID 29432896)
- [the compound results in increased abundance of [Particulate Matter co-treated with Polycyclic Aromatic Hydrocarbons]] which results in decreased expression of NPR3 mRNA (PMID 29432896)
- [[the compound co-treated with 1-Butanol] results in increased abundance of [Particulate Matter co-treated with Polycyclic Aromatic Hydrocarbons]] which results in increased expression of NPTX1 mRNA (PMID 29432896)
- [[the compound co-treated with Ethanol] results in increased abundance of [Particulate Matter co-treated with Polycyclic Aromatic Hydrocarbons]] which results in increased expression of NPTX1 mRNA (PMID 29432896)
- [[the compound co-treated with isobutyl alcohol] results in increased abundance of [Particulate Matter co-treated with Polycyclic Aromatic Hydrocarbons]] which results in increased expression of NPTX1 mRNA (PMID 29432896)
- [the compound results in increased abundance of [Particulate Matter co-treated with Polycyclic Aromatic Hydrocarbons]] which results in increased expression of NPTX1 mRNA (PMID 29432896)
- [[the compound co-treated with 1-Butanol] results in increased abundance of [Particulate Matter co-treated with Polycyclic Aromatic Hydrocarbons]] which results in increased expression of NQO1 mRNA (PMID 29432896)
- [[the compound co-treated with 1-Butanol] results in increased abundance of [Particulate Matter co-treated with Polycyclic Aromatic Hydrocarbons]] which results in increased expression of NRG1 mRNA (PMID 29432896)
- [the compound results in increased abundance of [Particulate Matter co-treated with Polycyclic Aromatic Hydrocarbons]] which results in increased expression of NRG1 mRNA (PMID 29432896)
- [[the compound co-treated with 1-Butanol] results in increased abundance of [Particulate Matter co-treated with Polycyclic Aromatic Hydrocarbons]] which results in decreased expression of NSDHL mRNA (PMID 29432896)
- [the compound results in increased abundance of [Particulate Matter co-treated with Polycyclic Aromatic Hydrocarbons]] which results in decreased expression of NSDHL mRNA (PMID 29432896)
- [[the compound co-treated with Ethanol] results in increased abundance of [Particulate Matter co-treated with Polycyclic Aromatic Hydrocarbons]] which results in decreased expression of NSL1 mRNA (PMID 29432896)
- [[the compound co-treated with isobutyl alcohol] results in increased abundance of [Particulate Matter co-treated with Polycyclic Aromatic Hydrocarbons]] which results in decreased expression of NSL1 mRNA (PMID 29432896)
- [[the compound co-treated with 1-Butanol] results in increased abundance of [Particulate Matter co-treated with Polycyclic Aromatic Hydrocarbons]] which results in increased expression of NSUN5 mRNA (PMID 29432896)
- [[the compound co-treated with Ethanol] results in increased abundance of [Particulate Matter co-treated with Polycyclic Aromatic Hydrocarbons]] which results in increased expression of NSUN5 mRNA (PMID 29432896)
- [[the compound co-treated with Ethanol] results in increased abundance of [Particulate Matter co-treated with Polycyclic Aromatic Hydrocarbons]] which results in increased expression of NUDT14 mRNA (PMID 29432896)
- [the compound results in increased abundance of [Particulate Matter co-treated with Polycyclic Aromatic Hydrocarbons]] which results in increased expression of NUDT14 mRNA (PMID 29432896)
- [[the compound co-treated with isobutyl alcohol] results in increased abundance of [Particulate Matter co-treated with Polycyclic Aromatic Hydrocarbons]] which results in decreased expression of NUDT2 mRNA (PMID 29432896)
- [[the compound co-treated with isobutyl alcohol] results in increased abundance of [Particulate Matter co-treated with Polycyclic Aromatic Hydrocarbons]] which results in decreased expression of NUFIP2 mRNA (PMID 29432896)

Compound: Gasoline (MeSH D005742)
